Organism: Homo sapiens

Regulation collected from pathway and interaction resources:
- E2F4 (Transcription factor E2F4) regulates transcription of [this gene product] [HTRIdb; PMID 17531812]
- Binding partners, no direction known: CEP55 [HuRI, IntAct; PMID 25416956, 32296183]; CINP [HINT, HuRI, IntAct; PMID 33961781, 25416956, 32296183, 38554706]; IHO1 [HuRI, IntAct; PMID 25416956, 32296183]; IKZF3 [HuRI, IntAct; PMID 25416956, 32296183]; KATNAL1 [HuRI, IntAct; PMID 25416956, 32296183]; KIFC3 [HuRI, IntAct; PMID 21516116, 25416956]; KRT19 [HuRI, IntAct; PMID 25416956, 32296183]; KRT31 [HuRI, IntAct; PMID 25416956, 32296183]; LZTS2 [HuRI, IntAct; PMID 25416956, 32296183]; NECAB2 [HuRI, IntAct; PMID 25416956, 32296183]; RINT1 [HuRI, IntAct; PMID 25416956, 32296183]; RNF41 [HuRI, IntAct; PMID 25416956, 32296183]; STX11 [HuRI, IntAct; PMID 25416956, 32296183]; TASOR2 [HuRI, IntAct; PMID 32296183]; TFIP11 [HuRI, IntAct; PMID 25416956, 32296183]; TLE5 [HuRI, InnateDB; PMID 25416956]; TRAF1 [HuRI, IntAct; PMID 25416956, 32296183]; TRIM54 [HuRI, IntAct; PMID 25416956, 32296183]; VPS52 [HuRI, IntAct; PMID 25416956, 32296183]; ZBED1 [HuRI, IntAct; PMID 21516116, 25416956, 32296183]

Intercellular roles and location: intracellular

Target: AIRIM
Identifier: Q9NX04
Protein name: AFG2-interacting ribosome maturation factor